Annexin
Organism: Homo sapiens
Source: UniProt keyword, keyword

Members (14):
ANXA1, ANXA10, ANXA11, ANXA13, ANXA2, ANXA2P2, ANXA3, ANXA4, ANXA5, ANXA6, ANXA7, ANXA8, ANXA8L1, ANXA9